Pathway: L-asparagine biosynthesis
Organism: Escherichia coli O1:K1 / APEC

Class: Amino-acid biosynthesis

Sub-pathway: L-asparagine from L-aspartate (ammonia route)
Step 1 of 1: Aspartate--ammonia ligase, gene asnA (Ecok1_37200), UniProt A1AHS4, EC 6.3.1.1
  L-aspartate + NH4(+) + ATP = L-asparagine + AMP + diphosphate + H(+) [RHEA:11372]
  Location: Cytoplasm
  Evidence for the pathway: by sequence model
